Relations between molecules in a Homo sapiens pathway from INOH.
The pairs below are inferred automatically from reactions and complexes. Any citations are for those, not for the pair itself. Where INOH names a whole class, such as kinases, every member is listed, tested or not.

- nicotinic acid D-ribonucleotide is consumed under control of NMNAT1 [PMID 11248244, 11788603, 16118205, 17402747]; NMNAT2 [PMID 12359228, 14516279, 16118205, 17402747].
- deamido-NAD(+) is consumed under control of NMNAT1; NMNAT2 [PMID 12574164, 14516279].
- nicotinic acid D-ribonucleotide is used to produce deamido-NAD(+) [PMID 11248244, 11788603, 12359228, 12574164, 14516279, 16118205 and 1 more].
- deamido-NAD(+) is used to produce ATP, nicotinic acid D-ribonucleotide.
- NMNAT1 controls production of nicotinic acid D-ribonucleotide; deamido-NAD(+) [PMID 11027696, 11248244, 11788603, 12574164, 16118205, 17402747].
- NMNAT2 controls production of nicotinic acid D-ribonucleotide; deamido-NAD(+) [PMID 12359228, 12574164, 14516279, 16118205, 17402747].
- Diphosphate reacts with deamido-NAD(+) [PMID 12574164, 14516279].

Genes (2): NMNAT1, NMNAT2
Small molecules (4): ATP; Diphosphate; deamido-NAD(+); nicotinic acid D-ribonucleotide

Pathway: Nicotinate D-ribonucleotide + ATP = Deamido-NAD+ + Pyrophosphate ( Nicotinate and Nicotinamide metabolism )